PDGFA: innate immunity interactions
Curated in InnateDB. Organism: Homo sapiens.

- VDR physically associates with PDGFA promoter (physical association; PDGFA DNA). chromatin immunoprecipitation assay, epithelial cell, choriocarcinoma cell line, PMID 15829977